Pathway figure: Redesigning metabolism based on orthogonality principles
Paper: Redesigning metabolism based on orthogonality principles. Aditya Vikram Pandit, et al. Nat Commun. 2017;8:15188. PMC5459945, F2

Caption: (a) The unique pathways analysed in this study are indicated by the coloured lines. Green: glucose synthetic; blue: glycolytic EMP; orange: MG bypass; purple: ED pathway. (b) Sample cut set strategy for synthetic glucose pathway shows that the structure is amenable to a metabolic valve topology which bypasses most of the biomass precursors. These precursors of the central metabolism are required for growth and have been identified in red. The green x marks which reactions have been identified for deletion by the algorithm to design for orthogonality. The blue x marks the metabolite valve. Synthetic pathways attempt to bypass these precursors as well as the points of regulation. A similar branched topology was not observed for natural glycolytic pathways.
